A compound

[Properties]
Formula: C23H34O4
Exact mass: 374.2457
Mol weight: 374.5137

The compound described above: Androst-4-ene-3beta,17beta-diol diacetate
KEGG compound C15324
Also called: 3beta,17beta-Diacetoxyandrost-4-ene

[Cross-references]
PubChem: 17396321
ChEBI: 79826
NIKKAJI: J1.603.183F
